FMN biosynthesis in Methanococcus vannielii (strain ATCC 35089 / DSM 1224 / JCM 13029 / OCM 148 / SB)

Class: Cofactor biosynthesis

Sub-pathway: FMN from riboflavin (CTP route)
Step 1 of 1: Riboflavin kinase, gene ribK (Mevan_1186), UniProt A6URG2, EC 2.7.1.161
  riboflavin + CTP = CDP + FMN + H(+) [RHEA:25021]
  Cofactors: Mg(2+)
  Evidence for the pathway: by sequence model
